Cofactor biosynthesis: Vitamin B6 in Phaeodactylum tricornutum CCAP 1055/1
Subsystem of iLB1027_lipid, a genome-scale metabolic model of Phaeodactylum tricornutum CCAP 1055/1. It holds 13 reactions and 10 genes.

1. Pyridoxal 5-phosphate synthase, EC 4.3.3.6
   Glyceraldehyde 3-phosphate + L-Glutamine + D-Ribulose 5-phosphate → L-Glutamate + 3 H2O + H+ + Phosphate + Pyridoxal 5'-phosphate  (cytosol)
   Genes: PHATRDRAFT_29885 and Phatr3_EG01858

2. Pyridoxal 5-phosphate phosphatase, EC 3.1.3.74
   H2O + Pyridoxal 5'-phosphate → Phosphate + Pyridoxal  (cytosol)
   Genes: PHATRDRAFT_13322 or PHATRDRAFT_draft1186

3. Pyridoxal kinase, EC 2.7.1.35
   ATP + Pyridoxal → ADP + H+ + Pyridoxal 5'-phosphate  (cytosol)
   Genes: PHATRDRAFT_8828

4. Pyridoxamine-pyruvic transaminase
   Pyridoxamine + Pyruvate ⇌ L-Alanine + Pyridoxal  (cytosol)
   Genes: PHATRDRAFT_49601

5. Pyridoxine:NADP+ 4-oxidoreductase, EC 1.1.1.65
   H+ + NADPH + Pyridoxal ⇌ NADP+ + Pyridoxine  (cytosol)
   Genes: PHATRDRAFT_11273 or PHATRDRAFT_44546

6. Pyridoxine kinase, EC 2.7.1.35
   ATP + Pyridoxine → ADP + H+ + Pyridoxine 5'-phosphate  (cytosol)
   Genes: PHATRDRAFT_8828

7. Pyridoxine 5-phosphate phosphatase, EC 3.1.3.74
   H2O + Pyridoxine 5'-phosphate → Phosphate + Pyridoxine  (cytosol)
   Genes: PHATRDRAFT_13322 or PHATRDRAFT_draft1186

8. Pyridoxine oxidase, EC 1.1.3.12, 1.4.3.5
   O2 + Pyridoxine → Hydrogen peroxide + Pyridoxal  (cytosol)
   Genes: PHATRDRAFT_47090 or PHATRDRAFT_1341

9. Pyridoxine 5'-phosphate oxidase, EC 1.4.3.5
   O2 + Pyridoxine 5'-phosphate → Hydrogen peroxide + Pyridoxal 5'-phosphate  (cytosol)
   Genes: PHATRDRAFT_47090

10. Hypothetical enyme, EC 3.1.3.74
   H2O + Pyridoxamine 5'-phosphate → Phosphate + Pyridoxamine  (cytosol)
   Genes: PHATRDRAFT_13322 or PHATRDRAFT_draft1186

11. Pyridoxamine kinase, EC 2.7.1.35
   ATP + Pyridoxamine → ADP + H+ + Pyridoxamine 5'-phosphate  (cytosol)
   Genes: PHATRDRAFT_8828

12. Pyridoxamine 5'-phosphate oxidase, EC 1.4.3.5
   H2O + O2 + Pyridoxamine 5'-phosphate → Hydrogen peroxide + Ammonium + Pyridoxal 5'-phosphate  (cytosol)
   Genes: PHATRDRAFT_47090

13. Pyridoxamine:oxygen oxidoreductase (deaminating), EC 1.4.3.5
   H2O + O2 + Pyridoxamine → Hydrogen peroxide + Ammonium + Pyridoxal  (cytosol)
   Genes: PHATRDRAFT_47090

Genes: PHATRDRAFT_8828, PHATRDRAFT_13322, PHATRDRAFT_draft1186, PHATRDRAFT_29885, Phatr3_EG01858, PHATRDRAFT_47090, PHATRDRAFT_1341, PHATRDRAFT_49601, PHATRDRAFT_11273, PHATRDRAFT_44546